Organism: Homo sapiens
Source: DisGeNet, disease

Members (23):
1. BRCA2, BRIP1, ERCC4, FANCA, FANCB, FANCC, FANCD2, FANCE, FANCF, FANCG, FANCI, FANCL, FANCM, MAD2L2, MX1, PALB2, RAD51, RAD51C, RFWD3, SLX4, TNF, UBE2T, XRCC2

Category: Fanconi Anemia